Celf4 (MGI:MGI:1932407)
GO-CAM causal activity model. Organism: Mus musculus.

Annotated activities:
- Celf4 has mRNA binding [direct assay: PMID 11158314]
- Celf4 acts causally upstream of or within regulation of retina development in camera-type eye (occurs in retina) [expression pattern: PMID 23932931]
- Celf4 acts causally upstream of or within negative regulation of mRNA splicing, via spliceosome [mutant phenotype: PMID 23636947]
- Celf4 acts causally upstream of or within negative regulation of excitatory postsynaptic potential [mutant phenotype: PMID 21745337]
- Celf4 acts causally upstream of or within mRNA splice site recognition [direct assay: PMID 11158314]
- Celf4 acts causally upstream of or within regulation of alternative mRNA splicing, via spliceosome [sequence orthology: GO_REF:0000008]
Other statements:
- Celf4 (located in cytoplasm (part of retina; part of amacrine cell)) [direct assay: PMID 23932931]
- Celf4 (located in cytoplasm (part of retina; part of retinal bipolar neuron)) [direct assay: PMID 23932931]
- Celf4 (located in nucleus (part of amacrine cell; part of retina)) [direct assay: PMID 23932931]
- Celf4 (located in nucleus (part of retina; part of retinal ganglion cell)) [direct assay: PMID 23932931]
- Celf4 (located in nucleus) [sequence similarity: PMID 11158314]